# REG2-GLC7 phosphatase complex
Organism: Saccharomyces cerevisiae S288C
Complex Portal accession: CPX-1267

Protein phosphatase complex with a role in theresponse to glucose levels. During steady-state growth in high glucose, the SNF1 kinase complex (CPX-232/CPX-2800/CPX-231) is inactive and REG2 is not expressed. Prolonged glucose starvation leads to SNF1-dependent accumulation of REG2. Once glucose becomes abundant, REG2-GLC7 contributes to the rapid dephosphorylation and inactivation of SNF1 which acts as a central regulator of cellular energy homeostasis.

Gene Ontology: regulation of cellular response to glucose starvation (GO:1904547); protein phosphatase type 1 complex (GO:0000164); protein serine/threonine phosphatase activity (GO:0004722)

Components:
1. manganese(2+) (CHEBI:29035), 2 copies
2. GLC7 (Serine/threonine-protein phosphatase PP1-2, UniProt P32598), 1 copy
3. REG2 (Protein REG2, UniProt P38232)

EC: 3.1.3.16
Evidence: physical interaction evidence used in manual assertion (ECO:0000353); intact:EBI-16397985